# Dimpylate (INN)
KEGG drug D07856
Also called: Diazinon; New Z Diazinon (TN); Optimizer Insecticide (TN)

Properties:
* Formula: C12H21N2O3PS
* Exact mass: 304.1011
* Mol weight: 304.35

Efficacy:
* Insecticide (veterinary), Acetylcholinesterase inhibitor

Targets:
* acetylcholinesterase (AChE)

Pathways of the targets:
* Cholinergic synapse (ko04725)

Classification:
* Classification of Japanese OTC drugs > Agents for sanitation > 82 Pesticides

Comment:
* Organophosphorus, Phosphorothioate
* Same as: C14324

Cross-references:
* CAS: 333-41-5
* PubChem: 96024552
* LigandBox: D07856
* NIKKAJI: J3.278F
